# SLC4A8
Organism: Homo sapiens
Protein name: Electroneutral sodium bicarbonate exchanger 1

Ligands in cell-cell communication lists:
Hydrogen carbonate: listed by MetaLinksDB; metabolite activation; score 996